A compound

[Properties]
  Formula: C7H6O3
  Exact mass: 138.0317
  Mol weight: 138.12

[Reactions]
  4-Methyl-5-nitrocatechol + NADPH + Oxygen + H+ <=> this compound + NADP+ + Nitrite + H2O (R09234, EC 1.14.13.210)
  this compound + NADH + H+ <=> 2,4,5-Trihydroxytoluene + NAD+ (R09236, EC 1.1.1.-)
  4-Methyl-5-nitrocatechol + NADH + Oxygen + H+ <=> this compound + NAD+ + Nitrite + H2O (R11150, EC 1.14.13.210)

[Pathways]
  Nitrotoluene degradation (map00633)
  Microbial metabolism in diverse environments (map01120)

This compound is 2-Hydroxy-5-methylquinone.
KEGG compound C18316
Also called: 2-Hydroxy-5-methyl-1,4-benzoquinone

[Cross-references]
  CAS: 615-91-8
  PubChem: 103061498
  ChEBI: 81667
